Reaction: Trichloroethene <=> TCE epoxide
KEGG reaction R09147

Equation
Trichloroethene <=> TCE epoxide

Compounds
Trichloroethene (C06790, C2HCl3)
TCE epoxide (C11148, C2HCl3O)

Pathways
Chloroalkane and chloroalkene degradation (map00625)
Microbial metabolism in diverse environments (map01120)

Enzymes
(EC 1.14.-.-)

Comment
soluble methane monooxygenase
